Pathway figure: MACC-1 Promotes Endothelium-Dependent Angiogenesis in Gastric Cancer by Activating TWIST1/VEGF-A Signal Pathway
Paper: MACC-1 Promotes Endothelium-Dependent Angiogenesis in Gastric Cancer by Activating TWIST1/VEGF-A Signal Pathway. Lin Wang, et al. PLoS One. 2016;11(6):e0157137. PMC4900635, F7
Candidate Homo sapiens genes, from OCR of the figure and alias matching: MACC1, TWIST1, VEGFA, GC

Caption: Summarizing diagram of this study, MACC1 overexpression in gastric cancer (GC) activates the TWIST1 angiogenetic axis, which leads to upregulation of VEGF-A, and facilitates angiogenesis. Then angiogenesis promotes GC cell growth. Hence, higher rates of postoperative recurrence are seen in GC patients with increased expression of MACC1 and elevated MVD.
